EC 3.1.3.33: polynucleotide 5'-phosphatase

Other names: 5'-polynucleotidase; polynucleotide 5'-triphosphatase
Class: Hydrolases (EC 3.-.-.-) > Acting on ester bonds (EC 3.1.-.-) > Phosphoric monoester hydrolases (EC 3.1.3.-)
Reaction catalysed:
- a 5'-end 5'-phospho-ribonucleoside-RNA + H2O = a 5'-end dephospho-ribonucleoside-RNA + phosphate
- a 5'-end 5'-phospho-2'-deoxyribonucleoside-DNA + H2O = a 5'-end dephospho-2'-deoxyribonucleoside-DNA + phosphate
Rhea reactions: a 5'-end 5'-phospho-ribonucleoside-RNA + H2O = a 5'-end dephospho-ribonucleoside-RNA + phosphate (RHEA:67772); a 5'-end 5'-phospho-2'-deoxyribonucleoside-DNA + H2O = a 5'-end dephospho-2'-deoxyribonucleoside-DNA + phosphate (RHEA:67776)
Comments:
- Does not act on nucleoside monophosphates.
- Induced in Escherichia coli by T-even phages.
